Left side:
- (8Z,11Z,14Z)-eicosatrienoyl-CoA [(8Z,11Z,14Z)-icosatrienoyl-CoA(4−)]: CHEBI:74264; formula C41H64N7O17P3S, charge -4; SMILES CCCCC/C=C\C/C=C\C/C=C\CCCCCCC(=O)SCCNC(=O)CCNC(=O)[C@H](O)C(C)(C)COP(=O)([O-])OP(=O)([O-])OC[C@H]1O[C@@H](n2cnc3c(N)ncnc32)[C@H](O)[C@@H]1OP(=O)([O-])[O-]
- AH2 [hydrogen donor]: CHEBI:17499; formula H2R, charge 0; SMILES [H]*[H]
- O2 [dioxygen]: CHEBI:15379; formula O2, charge 0; SMILES O=O
Right side:
- (5Z,8Z,11Z,14Z)-eicosatetraenoyl-CoA [arachidonoyl-CoA(4−)]: CHEBI:57368; formula C41H62N7O17P3S, charge -4; SMILES CCCCC/C=C\C/C=C\C/C=C\C/C=C\CCCC(=O)SCCNC(=O)CCNC(=O)[C@H](O)C(C)(C)COP(=O)([O-])OP(=O)([O-])OC[C@H]1O[C@@H](n2cnc3c(N)ncnc32)[C@H](O)[C@@H]1OP(=O)([O-])[O-]
- A [hydrogen acceptor]: CHEBI:13193; formula R, charge 0; SMILES *
- 2 x H2O [water]: CHEBI:15377; formula H2O, charge 0; SMILES O
Reaction SMILES (left to right): CCCCC/C=C\C/C=C\C/C=C\CCCCCCC(=O)SCCNC(=O)CCNC(=O)[C@H](O)C(C)(C)COP(=O)([O-])OP(=O)([O-])OC[C@H]1O[C@@H](N2C=NC3=C2N=CN=C3N)[C@H](O)[C@@H]1OP(=O)([O-])[O-].[H]*[H].O=O>>CCCCC/C=C\C/C=C\C/C=C\C/C=C\CCCC(=O)SCCNC(=O)CCNC(=O)[C@H](O)C(C)(C)COP(=O)([O-])OP(=O)([O-])OC[C@H]1O[C@@H](N2C=NC3=C2N=CN=C3N)[C@H](O)[C@@H]1OP(=O)([O-])[O-].*.[H]O[H].[H]O[H]
Status: approved, chemically balanced.

Literature: PMID:10769175, PMID:10601301, PMID:24070791

These participants make up RHEA:36879: (8Z,11Z,14Z)-eicosatrienoyl-CoA + AH2 + O2 = (5Z,8Z,11Z,14Z)-eicosatetraenoyl-CoA + A + 2 H2O
General form of 1 reaction(s):
- (8Z,11Z,14Z)-eicosatrienoyl-CoA + 2 Fe(II)-[cytochrome b5] + O2 + 2 H(+) = (5Z,8Z,11Z,14Z)-eicosatetraenoyl-CoA + 2 Fe(III)-[cytochrome b5] + 2 H2O (RHEA:46424)
